MNXR183294: reaction in the MetaNetX namespace

Reaction: alpha-D-GlcNAc-(1->4)-beta-D-GlcA-(1->4)-alpha-D-GlcNAc-(1->4)-beta-D-GlcA-(1->3)-beta-D-Gal-(1->3)-beta-D-Gal-(1->4)-beta-D-Xyl-(1->3)-L-Ser + UDP-alpha-D-glucuronate = (Gal)2(GlcA)3(GlcNAc)2(Xyl)1(Ser)1 + UDP
Not balanced or not checked.
Compounds:
- alpha-D-GlcNAc-(1->4)-beta-D-GlcA-(1->4)-alpha-D-GlcNAc-(1->4)-beta-D-GlcA-(1->3)-beta-D-Gal-(1->3)-beta-D-Gal-(1->4)-beta-D-Xyl-(1->3)-L-Ser (MNXM102520; chebi:65140), C48H77N3O39, charge 0, SMILES CC(=O)N[C@H]1[C@@H](O[C@H]2[C@H](O)[C@@H](O)[C@H](O[C@H]3[C@@H](O)[C@@H](CO)O[C@@H](O[C@H]4[C@@H](O)[C@@H](CO)O[C@@H](O[C@@H]5CO[C@@H](OC[C@H](N)C(=O)O)[C@H](O)[C@H]5O)[C@@H]4O)[C@@H]3O)O[C@@H]2C(=O)O)O[C@H](CO)[C@@H](O[C@@H]2O[C@H](C(=O)O)[C@@H](O[C@H]3O[C@H](CO)[C@@H](O)[C@H](O)[C@H]3NC(C)=O)[C@H](O)[C@H]2O)[C@@H]1O
- UDP-alpha-D-glucuronate (MNXM1104890; chebi:58052), C15H19N2O18P2, charge -3, SMILES O=C1C=CN([C@@H]2O[C@H](COP(=O)([O-])OP(=O)([O-])O[C@H]3O[C@H](C(=O)[O-])[C@@H](O)[C@H](O)[C@H]3O)[C@@H](O)[C@H]2O)C(=O)N1
- (Gal)2(GlcA)3(GlcNAc)2(Xyl)1(Ser)1 (MNXM1100376; seedM:cpd31383)
- UDP (MNXM1102128; chebi:58223), C9H11N2O12P2, charge -3, SMILES O=C1C=CN([C@@H]2O[C@H](COP(=O)([O-])OP(=O)([O-])[O-])[C@@H](O)[C@H]2O)C(=O)N1

The same reaction in each source database:
- ModelSEED rxn40030: UDPglucuronate + (Gal)2(GlcA)2(GlcNAc)2(Xyl)1(Ser)1 = UDP + (Gal)2(GlcA)3(GlcNAc)2(Xyl)1(Ser)1
